Pathway figure: Gene Regulatory Circuits in Innate and Adaptive Immune Cells
Paper: Gene Regulatory Circuits in Innate and Adaptive Immune Cells. Ankita Saini, et al. Annu Rev Immunol. ;40:387-411. PMC9241025, F3
Candidate Homo sapiens genes, from OCR of the figure and alias matching: RORC, RBPJ, TH, IKZF3, STAT4, IL33, STAT6, GATA3, STAT3

Caption: Regulatory programs for plasticity and functional polarization in helper lymphocytes. (a) Scheme for functional polarization within adaptive, innate, and innate-like helper lymphocytes. Upon activation, naive and progenitor lymphocytes (Th0, ILCp, or NKTp) will proceed along a polarization pathway based upon the type of infection and microenvironmental cues. Type 1, 2, and 3 immune cells are polarized in response to intracellular bacteria or viruses, helminths, and extracellular bacteria or fungi, respectively. Based upon danger signals and pathogen-associated molecular patterns, antigen-presenting cells release soluble cytokines (on top of cells) that activate JAK/STAT signaling through the relevant cytokine receptors. This is followed by activation of an LDTF by STAT, as shown, which drives initial stages of polarization. Signature TFs and cytokines for the three functional phenotypes are shown. (b) ILC3 plasticity. Indicated are cell types, transcription factors (inside cells), and soluble cytokines (outside cells) thought to be important for stepwise conversion of ILC3s to ILC1s. External signals that drive conversion events are indicated above the arrows. Abbreviations: ILC1, group 1 innate lymphoid cell; ILCp, ILC progenitor; LDTF, lineage-determining transcription factor; NKT, natural killer T; NKTp, NKT progenitor; Th, T helper; Th0, naive Th.
